Reaction: 3-hydroxypropanal + H2O = glycerol
Mass and charge balanced.

The same reaction in each source database:
- BiGG: H2O H2O + 3-Hydroxypropanal = Glycerol
- KEGG: Glycerol <=> 3-Hydroxypropanal + H2O
- MetaCyc: glycerol => 3-hydroxypropanal + H2O
- Rhea: glycerol = 3-hydroxypropanal + H2O
- ModelSEED: Glycerol = H2O + 3-Hydroxypropanal
- VMH: Glycerol => Water + 3-Hydroxypropanal

Names: Glycerol dehydratase; glycerol hydro-lyase (3-hydroxypropanal-forming); R01047; glycerol dehydrase; glycerol dehydratase; glycerol hydro-lyase
EC numbers: 4.2.1.30 (glycerol dehydratase)
Source identifiers: BiGG GLYCDH, KEGG R01047, MetaCyc GLYCEROL-DEHYDRATASE-RXN, Rhea 19765, ModelSEED rxn00768, VMH GLYCDH
MetaNetX MNXR100324
